NAD
Rattus norvegicus, Comparative Toxicogenomics Database, MeSH D009243

NAD binds to protein:
- Aldh2 (PMID 15629893)

NAD results in increased expression of mRNA:
- Hpse (PMID 19429930)

NAD results in increased expression of protein:
- Hpse (PMID 19429930)

NAD results in decreased activity of protein:
- Pparg (PMID 18815186)

NAD results in increased activity of protein:
- Sirt1 (PMID 19288225)

Interactions in context:
- ACMSD protein results in increased abundance of NAD (PMID 17896587)
- AKR1C13 protein results in increased metabolism of [4-chlorobenzaldehyde co-treated with NAD] (PMID 16788056)
- AKR1C13 protein results in increased metabolism of [Hydroxysteroids co-treated with NAD] (PMID 16788056)
- Magnesium affects the reaction [NAD binds to ALDH2 protein] (PMID 21276780)
- NAD binds to and affects the activity of ALDH5A1 protein (PMID 18926807)
- NAD inhibits the reaction [Glucose results in increased expression of CDKN1A protein] (PMID 22561310)
- SIRT1 protein promotes the reaction [NAD inhibits the reaction [Glucose results in increased expression of CDKN1A protein]] (PMID 22561310)
- NAD inhibits the reaction [Glucose results in increased expression of CDKN1B protein] (PMID 22561310)
- SIRT1 protein promotes the reaction [NAD inhibits the reaction [Glucose results in increased expression of CDKN1B protein]] (PMID 22561310)
- [GAPDH protein co-treated with 3-phosphoglycerate co-treated with NAD] results in increased chemical synthesis of sodium arsenite (PMID 15788719)
- [GAPDH protein co-treated with 3-phosphoglycerate co-treated with NAD] results in increased reduction of sodium arsenate analog (PMID 15788719)
- [GAPDH protein co-treated with fructose-1,6-diphosphate co-treated with NAD] results in increased chemical synthesis of sodium arsenite (PMID 15788719)
- [GAPDH protein co-treated with fructose-1,6-diphosphate co-treated with NAD] results in increased reduction of sodium arsenate analog (PMID 15788719)
- heptelidic acid inhibits the reaction [[GAPDH protein co-treated with 3-phosphoglycerate co-treated with NAD] results in increased reduction of sodium arsenate analog] (PMID 15788719)
- heptelidic acid inhibits the reaction [[GAPDH protein co-treated with fructose-1,6-diphosphate co-treated with NAD] results in increased reduction of sodium arsenate analog] (PMID 15788719)
- NAD inhibits the reaction [Glucose results in increased expression of GLB1 protein] (PMID 22561310)
- SIRT1 protein promotes the reaction [NAD inhibits the reaction [Glucose results in increased expression of GLB1 protein]] (PMID 22561310)
- HSD11B2 protein results in increased reduction of NAD (PMID 26859423)
- Ziram inhibits the reaction [HSD11B2 protein results in increased reduction of NAD] (PMID 26859423)
- Guanosine Monophosphate affects the reaction [NAD affects the activity of IDH protein] (PMID 2174588)
- LDHA protein results in increased oxidation of NAD (PMID 8632003)
- NAD promotes the reaction [NQO1 protein results in increased reduction of Vitamin K 3] (PMID 27558805)
- NQO1 protein results in increased oxidation of NAD (PMID 27558805)
- 5-chloro-2-(3-(4-phenyl-3,6-dihydro-1(2H)-pyridinyl)propyl)-4(3H)-quinazolinone inhibits the reaction [PARP1 protein results in decreased abundance of NAD] (PMID 15075382)
- PARP1 protein affects the abundance of NAD (PMID 15147502)
- PARP1 protein results in decreased abundance of NAD (PMID 15075382)
- 3-aminobenzamide inhibits the reaction [NAD results in decreased activity of PPARG protein] (PMID 18815186)
- NAD inhibits the reaction [Glucose results in decreased expression of SIRT1 protein] (PMID 22561310)
- Niacinamide inhibits the reaction [SIRT1 protein results in decreased abundance of NAD] (PMID 19288225)
- SIRT1 protein results in decreased abundance of NAD (PMID 19288225)
- SIRT1 protein results in increased susceptibility to NAD (PMID 22561310)

Effects on cell and tissue processes:
- [methylmercuric chloride results in decreased aerobic electron transport chain] which results in decreased abundance of NAD, in PC12 Cells, Mitochondria (PMID 25601988)
- NAD results in decreased glycolytic process, in Brain (PMID 11550222)
- [ammonium 2,3,3,3-tetrafluoro-2-(heptafluoropropoxy)-propanoate affects heterocycle metabolic process] which results in increased abundance of NAD, in Liver (PMID 38583503)
- [NAD co-treated with adenosine diphosphate-ferric chelate] results in increased membrane lipid catabolic process, in Heart, Submitochondrial Particles (PMID 7548029)
- [NAD co-treated with adenosine diphosphate-ferric chelate] results in increased membrane lipid catabolic process, in Muscle, Skeletal, Submitochondrial Particles (PMID 7548029)
- [NAD co-treated with adenosine diphosphate-ferric chelate] results in increased membrane lipid catabolic process, in Liver, Submitochondrial Particles (PMID 7548029)
- NAD inhibits the reaction [13-hydroperoxylinolenic acid results in increased membrane lipid catabolic process], in Microsomes, Liver (PMID 6860707)
- NAD inhibits the reaction [cumene hydroperoxide results in increased membrane lipid catabolic process], in Liver, Submitochondrial Particles (PMID 3453688)
- NAD inhibits the reaction [cumene hydroperoxide results in increased membrane lipid catabolic process], in Microsomes, Liver (PMID 6860707)
- NAD inhibits the reaction [Phosphatidylcholines analog results in increased membrane lipid catabolic process], in Microsomes, Liver (PMID 6860707)
- NAD results in decreased membrane lipid catabolic process, in Kidney (PMID 9893217)
- Rotenone affects the reaction [NAD inhibits the reaction [cumene hydroperoxide results in increased membrane lipid catabolic process]], in Liver, Submitochondrial Particles (PMID 3453688)
- [Hydrogen Peroxide results in decreased NAD biosynthetic process] which results in decreased abundance of NAD, in Muscle, Skeletal, Myoblasts, Cell Line (PMID 26218895)
- [Kainic Acid results in decreased NAD biosynthetic process] which results in decreased abundance of NAD, in Hippocampus (PMID 28704930)
- N-(oxo-5,6-dihydrophenanthridin-2-yl)-N,N-dimethylacetamide hydrochloride inhibits the reaction [[Hydrogen Peroxide results in decreased NAD biosynthetic process] which results in decreased abundance of NAD], in Muscle, Skeletal, Myoblasts, Cell Line (PMID 26218895)
- N-(oxo-5,6-dihydrophenanthridin-2-yl)-N,N-dimethylacetamide hydrochloride inhibits the reaction [[Kainic Acid results in decreased NAD biosynthetic process] which results in decreased abundance of NAD], in Hippocampus (PMID 28704930)
- honokiol inhibits the reaction [[Thioacetamide affects NADH metabolic process] which results in increased abundance of NAD], in Hippocampus, Mitochondria (PMID 33522075)
- [Resveratrol results in increased NADH metabolic process] which results in increased abundance of NAD metabolite, in Kidney, Mitochondria (PMID 25895148)
- [Thioacetamide affects NADH metabolic process] which results in increased abundance of NAD, in Hippocampus, Mitochondria (PMID 33522075)
- 7,3'-dihydroxy-4'-methoxyisoflavone inhibits the reaction [[triptolide affects NAD metabolic process] which results in decreased abundance of NAD], in Embryo, Mammalian, Heart, Myocytes, Cardiac, Cell Line (PMID 36436616)
- [Carrageenan affects NAD metabolic process] which results in decreased abundance of NAD, in Pleura, Macrophages (PMID 9890637)
- [Corticosterone results in increased NAD metabolic process] which results in increased reduction of NAD, in Cerebral Cortex (PMID 22244747)
- [ershiwuwei shanhu affects NAD metabolic process] which results in increased abundance of NAD, in Kidney (PMID 34517062)
- [Ethanol results in increased NAD metabolic process] which results in decreased oxidation of NAD, in Insulin-Secreting Cells, Cell Line, Tumor (PMID 32087266)
- [Glucose affects NAD metabolic process] which results in decreased oxidation of NAD, in Mesangial Cells, Cells, Cultured (PMID 22561310)
- honokiol inhibits the reaction [[Thioacetamide affects NAD metabolic process] which results in decreased abundance of NAD], in Hippocampus, Mitochondria (PMID 33522075)
- manganese(III)-tetrakis(4-benzoic acid)porphyrin inhibits the reaction [[Carrageenan affects NAD metabolic process] which results in decreased abundance of NAD], in Pleura, Macrophages (PMID 9890637)
- [Methylnitronitrosoguanidine results in increased NAD metabolic process] which results in decreased abundance of NAD, in Hippocampus (PMID 22639866)
- Resveratrol inhibits the reaction [[Ethanol results in increased NAD metabolic process] which results in decreased oxidation of NAD], in Insulin-Secreting Cells, Cell Line, Tumor (PMID 32087266)
- Sirolimus inhibits the reaction [[Glucose affects NAD metabolic process] which results in decreased oxidation of NAD], in Mesangial Cells, Cells, Cultured (PMID 22561310)
- [Thioacetamide affects NAD metabolic process] which results in decreased abundance of NAD, in Hippocampus, Mitochondria (PMID 33522075)
- [triptolide affects NAD metabolic process] which results in decreased abundance of NAD, in Embryo, Mammalian, Heart, Myocytes, Cardiac, Cell Line (PMID 36436616)
- [[imeglimin co-treated with Glucose] results in increased NAD salvage] which results in increased abundance of NAD, in Islets of Langerhans, Cells, Cultured (PMID 33606677)
- [[Niacinamide co-treated with Glucose] results in increased NAD salvage] which results in increased abundance of NAD, in Islets of Langerhans, Cells, Cultured (PMID 33606677)
- tannic acid inhibits the reaction [[[imeglimin co-treated with Glucose] results in increased NAD salvage] which results in increased abundance of NAD], in Islets of Langerhans, Cells, Cultured (PMID 33606677)
- tannic acid inhibits the reaction [[[Niacinamide co-treated with Glucose] results in increased NAD salvage] which results in increased abundance of NAD], in Islets of Langerhans, Cells, Cultured (PMID 33606677)
- [camphene co-treated with geraniol] inhibits the reaction [[nimesulide results in increased nicotinamide nucleotide metabolic process] which results in increased oxidation of NAD], in Mitochondria, Liver (PMID 22509279)
- [nimesulide results in increased nicotinamide nucleotide metabolic process] which results in increased oxidation of NAD, in Mitochondria, Liver (PMID 22509279)
- Silymarin inhibits the reaction [[nimesulide results in increased nicotinamide nucleotide metabolic process] which results in increased oxidation of NAD], in Mitochondria, Liver (PMID 22509279)
- [Carticaine affects nucleotide metabolic process] which results in decreased abundance of NAD, in Schwann Cells, Cell Line, Transformed (PMID 39580065)
- NAD inhibits the reaction [Glucose results in decreased positive regulation of cell population proliferation], in Mesangial Cells, Cells, Cultured (PMID 22561310)
- SIRT1 protein promotes the reaction [NAD inhibits the reaction [Glucose results in decreased positive regulation of cell population proliferation]], in Mesangial Cells, Cells, Cultured (PMID 22561310)
- NAD inhibits the reaction [Glucose results in increased positive regulation of cellular senescence], in Mesangial Cells, Cells, Cultured (PMID 22561310)
- SIRT1 protein promotes the reaction [NAD inhibits the reaction [Glucose results in increased positive regulation of cellular senescence]], in Mesangial Cells, Cells, Cultured (PMID 22561310)
- NAD inhibits the reaction [Glucose results in decreased positive regulation of mitotic cell cycle], in Mesangial Cells, Cells, Cultured (PMID 22561310)
- SIRT1 protein promotes the reaction [NAD inhibits the reaction [Glucose results in decreased positive regulation of mitotic cell cycle]], in Mesangial Cells, Cells, Cultured (PMID 22561310)
- 5-chloro-2-(3-(4-phenyl-3,6-dihydro-1(2H)-pyridinyl)propyl)-4(3H)-quinazolinone inhibits the reaction [[[Oxygen deficiency co-treated with Blood Glucose deficiency] results in increased positive regulation of NAD+ ADP-ribosyltransferase activity] which results in decreased abundance of NAD], in Cerebral Cortex (PMID 15075382)
- 5-chloro-2-(3-(4-phenyl-3,6-dihydro-1(2H)-pyridinyl)propyl)-4(3H)-quinazolinone inhibits the reaction [[[Oxygen deficiency co-treated with Blood Glucose deficiency] results in increased positive regulation of NAD+ ADP-ribosyltransferase activity] which results in decreased abundance of NAD], in Corpus Striatum (PMID 15075382)
- [[Oxygen deficiency co-treated with Blood Glucose deficiency] results in increased positive regulation of NAD+ ADP-ribosyltransferase activity] which results in decreased abundance of NAD, in Cerebral Cortex (PMID 15075382)
- [[Oxygen deficiency co-treated with Blood Glucose deficiency] results in increased positive regulation of NAD+ ADP-ribosyltransferase activity] which results in decreased abundance of NAD, in Corpus Striatum (PMID 15075382)
- 5-chloro-2-(3-(4-phenyl-3,6-dihydro-1(2H)-pyridinyl)propyl)-4(3H)-quinazolinone inhibits the reaction [[Hydrogen Peroxide results in increased positive regulation of NAD metabolic process] which results in decreased abundance of NAD], in PC12 Cells (PMID 15075382)
- [Hydrogen Peroxide results in increased positive regulation of NAD metabolic process] which results in decreased abundance of NAD, in PC12 Cells (PMID 15075382)
- N-(oxo-5,6-dihydrophenanthridin-2-yl)-N,N-dimethylacetamide hydrochloride inhibits the reaction [[Oxygen deficiency results in increased positive regulation of NAD metabolic process] which results in decreased abundance of NAD], in Myoblasts, Cardiac, Cell Line (PMID 17131054)
- [Oxygen deficiency results in increased positive regulation of NAD metabolic process] which results in decreased abundance of NAD, in Myoblasts, Cardiac, Cell Line (PMID 17131054)
- NAD affects regulation of blood pressure, in Cardiovascular System (PMID 9893217)
- NAD results in decreased response to oxidative stress, in Kidney (PMID 9893217)
- [NAD co-treated with NADP] results in increased xenobiotic catabolic process, in Liver, Microsomes (PMID 7483660)
- [[NAD co-treated with NADP] results in increased xenobiotic catabolic process] which results in increased metabolism of hydrazine, in Liver, Microsomes (PMID 7483660)
